Left side:
- carbamoyl phosphate [carbamoyl phosphate(2−)]: CHEBI:58228; formula CH2NO5P, charge -2; SMILES NC(=O)OP(=O)([O-])[O-]
- H2O [water]: CHEBI:15377; formula H2O, charge 0; SMILES O
Right side:
- carbamate: CHEBI:13941; formula CH2NO2, charge -1; SMILES NC(=O)[O-]
- phosphate [hydrogenphosphate]: CHEBI:43474; formula HO4P, charge -2; SMILES O=P([O-])([O-])O
- H(+) [hydron]: CHEBI:15378; formula H, charge 1; SMILES [H+]
Reaction SMILES (left to right): NC(=O)OP(=O)([O-])[O-].[H]O[H]>>NC(=O)[O-].O=P([O-])([O-])O.[H+]
Status: approved, chemically balanced.

Literature: PMID:4305161, PMID:13572366, PMID:4344156

These participants make up RHEA:87159: carbamoyl phosphate + H2O = carbamate + phosphate + H(+)
Specific form of: an acyl phosphate + H2O = a carboxylate + phosphate + H(+) (RHEA:14965)
